Reaction: cyclohexa-1,5-diene-1-carbonyl-CoA:ferredoxin oxidoreductase (aromatizing, ATP-forming)
KEGG reaction R02451

Equation
Benzoyl-CoA + Reduced ferredoxin + 2 ATP + 2 H2O <=> Cyclohexa-1,5-diene-1-carbonyl-CoA + Oxidized ferredoxin + 2 Orthophosphate + 2 ADP

Compounds
- H2O (C00001, H2O)
- ATP (C00002, C10H16N5O13P3)
- ADP (C00008, C10H15N5O10P2)
- Orthophosphate (C00009, H3PO4)
- Reduced ferredoxin (C00138)
- Oxidized ferredoxin (C00139)
- Benzoyl-CoA (C00512, C28H40N7O17P3S)
- Cyclohexa-1,5-diene-1-carbonyl-CoA (C06322, C28H42N7O17P3S)

Substrate-product pairs
- ATP / ADP (RC00002)
- Benzoyl-CoA / Cyclohexa-1,5-diene-1-carbonyl-CoA (RC01839)

Pathways
- Benzoate degradation (map00362)
- Metabolic pathways (map01100)
- Microbial metabolism in diverse environments (map01120)
- Degradation of aromatic compounds (map01220)

Modules
- Benzoyl-CoA degradation, benzoyl-CoA => 3-hydroxypimeloyl-CoA (M00541)

Enzymes
- 1.3.99.16 isoquinoline 1-oxidoreductase (EC 1.3.7.8)

Orthologs
- benzoyl-CoA reductase subunit C (bcrC, badD, K04112)
- benzoyl-CoA reductase subunit B (bcrB, badE, K04113)
- benzoyl-CoA reductase subunit A (bcrA, badF, K04114)
- benzoyl-CoA reductase subunit D (bcrD, badG, K04115)

Comment
- BadD,BadE,BadF,BadG
- multi-step reaction

Cross-references
- RHEA: 30202
